MNXR117165: phosphoenolpyruvate:D-Man-beta-(1->4)-GlcA-beta-(1->2)-D-Man-alpha-(1->3)-D-Glc-beta-(1->4)-D-Glc-alpha-1-diphospho-ditrans,octacis-undecaprenol 4,6-O-(1-carboxyethan-1,1-diyl)transferase

Reaction: 4,6-CH3(COO-)C-beta-D-Man-(1->4)-beta-GlcA-(1->2)-6-O-acetyl-alpha-D-Man-(1->3)-beta-D-Glc-(1->4)-alpha-D-Glc-PP-Und + phosphate = phosphoenolpyruvate + D-Man-beta-(1->4)-GlcA-beta-(1->2)-6-O-acetyl-D-Man-alpha-(1->3)-D-Glc-beta-(1->4)-D-Glc-alpha-PP-Und
Mass and charge balanced.
Compounds:
- 4,6-CH3(COO-)C-beta-D-Man-(1->4)-beta-GlcA-(1->2)-6-O-acetyl-alpha-D-Man-(1->3)-beta-D-Glc-(1->4)-alpha-D-Glc-PP-Und (MNXM10150; metacycM:CPD-12783), C90H140O36P2, charge -4, SMILES C/C=C(/C)CC/C=C(/C)CC/C=C(/C)CC/C=C(/C)CC/C=C(/C)CC/C=C(/C)CC/C=C(/C)CC/C=C(/C)CC/C=C(\C)CC/C=C(\C)CC/C=C(\C)COP(=O)([O-])OP(=O)([O-])O[C@H]1O[C@H](CO)[C@@H](O[C@@H]2O[C@H](CO)[C@@H](O)[C@H](O[C@H]3O[C@H](COC(C)=O)[C@@H](O)[C@H](O)[C@@H]3O[C@@H]3O[C@H](C(=O)[O-])[C@@H](O[C@@H]4O[C@@H]5COC(C)(C(=O)[O-])O[C@H]5[C@H](O)[C@@H]4O)[C@H](O)[C@H]3O)[C@H]2O)[C@H](O)[C@H]1O
- phosphate (MNXM9; chebi:43474), HO4P, charge -2, SMILES [H]OP(=O)([O-])[O-]
- phosphoenolpyruvate (MNXM73; chebi:58702), C3H2O6P, charge -3, SMILES C=C(OP(=O)([O-])[O-])C(=O)[O-]
- D-Man-beta-(1->4)-GlcA-beta-(1->2)-6-O-acetyl-D-Man-alpha-(1->3)-D-Glc-beta-(1->4)-D-Glc-alpha-PP-Und (MNXM8499; metacycM:CPD-12781), C87H139O34P2, charge -3, SMILES C/C=C(/C)CC/C=C(/C)CC/C=C(/C)CC/C=C(/C)CC/C=C(/C)CC/C=C(/C)CC/C=C(/C)CC/C=C(/C)CC/C=C(\C)CC/C=C(\C)CC/C=C(\C)COP(=O)([O-])OP(=O)([O-])O[C@H]1O[C@H](CO)[C@@H](O[C@@H]2O[C@H](CO)[C@@H](O)[C@H](O[C@H]3O[C@H](COC(C)=O)[C@@H](O)[C@H](O)[C@@H]3O[C@@H]3O[C@H](C(=O)[O-])[C@@H](O[C@@H]4O[C@H](CO)[C@@H](O)[C@H](O)[C@@H]4O)[C@H](O)[C@H]3O)[C@H]2O)[C@H](O)[C@H]1O
EC numbers: 2.5.1.95 (xanthan pyruvate transferase)

The same reaction in each source database:
- MetaCyc RXN-11802: D-Man-beta-(1->4)-GlcA-beta-(1->2)-6-O-acetyl-D-Man-alpha-(1->3)-D-Glc-beta-(1->4)-D-Glc-alpha-PP-Und + phosphoenolpyruvate => 4,6-CH3(COO-)C-beta-D-Man-(1->4)-beta-GlcA-(1->2)-6-O-acetyl-alpha-D-Man-(1->3)-beta-D-Glc-(1->4)-alpha-D-Glc-PP-Und + phosphate
- ModelSEED rxn22152 (phosphoenolpyruvate:D-Man-beta-(1->4)-GlcA-beta-(1->2)-D-Man-alpha-(1->3)-D-Glc-beta-(1->4)-D-Glc-alpha-1-diphospho-ditrans,octacis-undecaprenol 4,6-O-(1-carboxyethan-1,1-diyl)transferase; KPT; RXN-11802.c; xanthan ketal pyruvate transferase): Phosphoenolpyruvate + D-Man-beta-(1,4)- GlcA-beta-(1,2)-6-O-acetyl-D-Man-alpha-(1,3)-D-Glc-beta-(1,4)-Glc-alpha-1-diphosphoundecaprenol = Phosphate + 4,6-CH3(COO-)C-D-Man-beta-(1->4)-GlcA-beta-(1->2)-6-O-acetyl-D-Man-alpha-(1->3)-D-Glc-beta-(1->4)-D-Glc-alpha-1-diphospho-ditrans,octacis-undecaprenol
